sroH
Escherichia coli K-12 MG1655, RegulonDB 14.5

Location: 4190327-4190487, reverse strand
Promoter sequences: the transcription start is the capital letter

Genes in order:
1. sroH (b4691): small RNA SroH

Transcription units:
- sroH, from promoter sroHp, start 0 from sroH, sequence ctgttgagcaatgaaagagatctgattgtaagagagtaaatactcaactatgatagagacGaaaataagaacacatgttct. Strong evidence, PMID 14602901.
